Probable leucine--tRNA ligase, mitochondrial (LARS2, UniProt Q15031)

Organism: Homo sapiens
EC: 6.1.1.4

Reactions catalysed
Adenosine triphosphate + L-Leucine + tRNA(Leu) => Adenosine monophosphate + Pyrophosphate + L-Leucyl-tRNA(Leu)